Organism: Arabidopsis thaliana
Assembly: Heterotetramer

Components:
- jasmonates (CHEBI:24937), 1 copy
- zinc(2+) (CHEBI:29105), 3 copies
- COI1 (Coronatine-insensitive protein 1, UniProt O04197), 1 copy
- ASK15 (SKP1-like protein 15, UniProt Q1PEL7), 1 copy
- RBX1B (RING-box protein 1b, UniProt Q9M2B0), 1 copy
- CUL2 (Cullin-2, UniProt Q9SRZ0), 1 copy

EC: 2.3.2.27
Evidence: biological system reconstruction evidence based on inference from background scientific knowledge used in manual assertion (ECO:0005547)
References: PMID 21554755, PMID 20927106

Complex: SCF(COI1) ubiquitin ligase complex, variant CUL2-RBX1B-ASK15
Complex Portal accession: CPX-1508
Also called: CRL1 complex; Cullin-RING Ligase 1 complex; Cullin-RING ubiquitin Ligase 1 complex; Cullin-Really Interesting New Gene E3 Ligase 1; Cullin-RING E3 ubiquitin ligase 1; SCF-COI1 ubiquitin-ligase complex

SCF(COI1) is a member of the SCF (Skp1-Cullin-F-box) E3 ubiquitin ligase family, which catalyse the last step of ubiquitination cascade, promoting transfer of ubiquitin from an E2 enzyme to form a covalent bond with a substrate lysine. It perceives jasmonate signal and degrades Jasmonate ZIM Domain (JAZ) proteins, which repress the transcription factor MYC2 (Q39204) that binds to cis-acting elements of jasmonate response genes.

Properties: CUL2 is rigid and elongated and functions as a scaffold in the complex. ASK15 binds to the N-terminal Cullin repeat region 1 of CUL2 (CR1) and acts as an adapter recruiting the F-box protein COI1 which binds jasmonate and the substrate JAZ proteins. RBX1B binds to the C-terminal cullin-homology domain of CUL2 (CH) and recruits the E2 enzyme. N-terminal tri-helical F-box motif of COI1 binds to ASK15 via its C-terminal horseshoe-shaped solenoid domain formed by 18 tandem leucine-rich repeats (LRR). The top surface of the COI1 LRR domain has three long intra-repeat loops (loop-2, loop-12 and loop-14) that are involved in hormone and polypeptide substrate binding. The short Glu200-Val220 sequence of JAZ family protein TIFY10A (Q9LMA8) functions as the JAZ1 degron. Inositol pentakisphosphate functions as a cofactor of COI1 and potentiates jasmonate perception by the complex.

Gene Ontology: SCF ubiquitin ligase complex (GO:0019005); jasmonic acid mediated signaling pathway (GO:0009867); response to jasmonic acid (GO:0009753)